# Biperiden (JAN/USP/INN)
KEGG drug D00779
Also called: Akineton (TN)

Properties
- Formula: C21H29NO
- Exact mass: 311.2249
- Mol weight: 311.46

Efficacy
- Antiparkinsonian, Muscarinic acetylcholine receptor antagonist

Pathways of the targets
- Neuroactive ligand-receptor interaction (hsa04080)
- Cholinergic synapse (hsa04725)

Class
- Neuropsychiatric agent
- DG01491  Muscarinic cholinergic receptor antagonist
- DG01745  Anticholinergic antiparkinson agent
- DG01967  Antiparkinson agent

Classification
- Anatomical Therapeutic Chemical (ATC) classification > N NERVOUS SYSTEM > N04 ANTI-PARKINSON DRUGS > N04A ANTICHOLINERGIC AGENTS > N04AA Tertiary amines > N04AA02 Biperiden
- Drug groups > Neuropsychiatric agent > DG01491  Muscarinic cholinergic receptor antagonist > DG01745  Anticholinergic antiparkinson agent > DG00852  Biperiden
- Drug groups > Neuropsychiatric agent > DG01967  Antiparkinson agent > DG00852  Biperiden
- Target-based classification of drugs > G Protein-coupled receptors > Rhodopsin family > Acetylcholine (muscarinic) > CHRM

Comment
- Centrally active anticholinergic drugs
- Same as: C07941
- ATC code: N04AA02
- Chemical structure group: DG00852
- Product (DG00852): D02246<JP> D02247<JP>

Cross-references
- CAS: 514-65-8
- PubChem: 7847844
- ChEBI: 3112
- LigandBox: D00779
- J-GLOBAL: J2.059A
